NFIL3: pathway-derived functional interactions
Reactome functional interaction network. Organism: Homo sapiens.

- NFIL3 is acted on by [expression control] CEBPB, CTCF, EP300, RAD21, STAT3.